Subunit: NMI
Organism: Homo sapiens

Complexes listed under this subunit:
1. NMI homodimer complex: NMI [CORUM; PMID 11916966]
2. IFP35-NMI complex: IFI35, NMI [CORUM, Compleat, hu.MAP2, hu.MAP3; PMID 10950963]